Model of flg22 effect on MPK6/ERF104 interaction
Flg22 regulates the release of an ethylene response factor substrate from MAP kinase 6 in Arabidopsis thaliana via ethylene signaling. Gerit Bethke, et al. Proc Natl Acad Sci U S A. 2009 May 12;106(19):8067-8072. PMC2683104, Fig. 6

Model of flg22 effect on MPK6/ERF104 interaction. The ERF104/MPK6 complex disruption requires flg22 stimulation of MPK6 activity () that also positively affects ERF104 stability, as well as ET signaling (). The rapid ET signal may be upstream (A) or downstream (B) of MPK6 activation; but the inhibitor/mutant analyses support the latter. Yoo et al. reported bifurcate pathways downstream of ETR (ET receptors) and CTR1, one of which includes MKK9, to antagonistically control EIN3 stability (). Question marks denote the report that active MKK9 can raise ET levels to feedback positively into ET signaling (); but this conflicts with results reported by Yoo et al. (). The ERF104/MPK6 complex disruption by flg22 is independent of the MKK9 pathway but dependent on EIN2 and EIN3/EIL (EIN3-like) proteins.

Automatic matches of the figure's words to Homo sapiens gene names (unchecked): ACACA, SLC31A1, MAP2K4, ACACB
